Regulation of immunity and inflammation by hypoxia in immunological niches
Regulation of immunity and inflammation by hypoxia in immunological niches. Cormac T. Taylor, et al. Nat Rev Immunol. ;17(12):774-785. PMC5799081, Figure 3

Under conditions of normoxia, the majority of cellular oxygen consumption occurs in the mitochondria during the generation of ATP through oxidative phosphorylation, although some spare non-mitochondrial oxygen is available. Non-mitochondrial oxygen is utilized by hypoxia-inducible factor (HIF) hydroxylase enzymes to hydroxylate HIFα, resulting in its repression through targeted ubiquitylation by the E3 ubiquitin ligase von Hipple–Lindau disease tumour suppressor (pVHL), which results in proteasomal degradation and transcriptional repression by factor inhibiting HIF (FIH) (left side). In hypoxia, the absence of non-mitochondrial oxygen results in hydroxylase inhibition, the derepression of HIF and the activation of an adaptive transcriptional response (right side). CBP, CREB-binding protein; HRE, hypoxia response element; p300, histone acetyltransferase p300; PHD, prolyl hydroxylation domain; pO2, partial pressure of oxygen; Ub, ubiquitin.

Automatic matches of the figure's words to Homo sapiens gene names (unchecked): HIF1A, ARNT, ARNT2, OPN1LW, EPAS1, HIF3A, EP300
